Reaction: 3-hydroxy-(6Z,9Z)-decadienoyl-CoA (MNXM1091766) + NAD(+) (MNXM8) = 3-oxo-(6Z,9Z)-decadienoyl-CoA (MNXM1091863) + NADH (MNXM10)
Not balanced or not checked.
Compounds:
- 3-hydroxy-(6Z,9Z)-decadienoyl-CoA (MNXM1091766; biggM:3hdc69coa)
- NAD(+) (MNXM8; chebi:57540), C21H26N7O14P2, charge -1, SMILES NC(=O)C1=CC=C[N+]([C@@H]2O[C@H](COP(=O)([O-])OP(=O)([O-])OC[C@H]3O[C@@H](N4C=NC5=C4N=CN=C5N)[C@H](O)[C@@H]3O)[C@@H](O)[C@H]2O)=C1
- 3-oxo-(6Z,9Z)-decadienoyl-CoA (MNXM1091863; biggM:3odc69coa)
- NADH (MNXM10; chebi:57945), C21H27N7O14P2, charge -2, SMILES NC(=O)C1=CN([C@@H]2O[C@H](COP(=O)([O-])OP(=O)([O-])OC[C@H]3O[C@@H](N4C=NC5=C4N=CN=C5N)[C@H](O)[C@@H]3O)[C@@H](O)[C@H]2O)C=CC1

The same reaction in each source database:
- BiGG: H+ + Nicotinamide adenine dinucleotide - reduced + 3-oxo-(6Z,9Z)-decadienoyl-CoA = Nicotinamide adenine dinucleotide + 3-hydroxy-(6Z,9Z)-decadienoyl-CoA

Names: 3-hydroxacyl-CoA dehydrogenase (10:2 3-hydroxy-(6Z,9Z))

Source identifiers: BiGG HADH102_3H6Z9Z_m
MetaNetX MNXR158033
